Recon3D: Pentose phosphate pathway
Organism: Homo sapiens
44 reactions and 26 genes.

- H+ + NADPH + L-Arabinose => NADP+ + L-Arabinitol in the cytosol. Arabinose Reductase (EC 1.1.1.21), encoded by AKR1A1 or AKR7A2 or AKR1A1 or AKR1B1. PMID 12071861, 12359133, 15234337, 9823300.
- NAD+ + L-Arabinitol <=> H+ + NADH + L-Xylulose in the cytosol. L-Arabinitol 4-Dehydrogenase (EC 1.1.1.12), no gene assigned. PMID 12359133, 13922173, 15234337.
- H+ + 3-Dehydro-L-Gulonate <=> CO2 + L-Xylulose in the cytosol. Dehydro-L-Gulonate Decarboxylase (EC 4.1.1.34), no gene assigned. PMID 6821187.
- H+ + NADPH + L-Xylulose <=> NADP+ + Xylitol in the cytosol. Xylulose Reductase (EC 1.1.1.10), encoded by DCXR. PMID 11882650, 6821187.
- NAD+ + Xylitol <=> H+ + NADH + D-Xylulose in the cytosol. Xylitol Dehydrogenase (D-Xyulose-Forming) (EC 1.1.1.9), no gene assigned. PMID 6821187.
- ATP + D-Xylulose => H+ + ADP + D-Xylulose 5-Phosphate in the cytosol. Xylulokinase (EC 2.7.1.17), encoded by XYLB.
- 2 D-Ribulose 5-Phosphate <=> 2 D-Xylulose 5-Phosphate in the cytosol. Ribulose 5-Phosphate 3-Epimerase (EC 5.1.3.1), encoded by RPE or RPE. PMID 4382012, 13575411. coefficient changed to 2
- D-Ribulose 5-Phosphate <=> D-Xylulose 5-Phosphate in the cytosol. Ribulose 5-Phosphate 3-Epimerase (EC 5.1.3.1), encoded by RPE or RPE.
- D-Xylulose 5-Phosphate + Alpha-D-Ribose 5-Phosphate <=> Glyceraldehyde 3-Phosphate + Sedoheptulose 7-Phosphate in the cytosol. Transketolase (EC 2.2.1.1), encoded by TKT or TKTL2 or TKTL1. SMP Two reactions for transketolase: TKT1 and TKT2
- Glyceraldehyde 3-Phosphate + Sedoheptulose 7-Phosphate <=> D-Fructose 6-Phosphate + D-Erythrose 4-Phosphate in the cytosol. Transaldolase (EC 2.2.1.2), encoded by TALDO1.
- D-Xylulose 5-Phosphate + D-Erythrose 4-Phosphate <=> Glyceraldehyde 3-Phosphate + D-Fructose 6-Phosphate in the cytosol. Transketolase (EC 2.2.1.1), encoded by TKT or TKTL2 or TKTL1. SMP Two reactions for transketolase: TKT1 and TKT2
- ATP + Sedoheptulose <=> H+ + ADP + Sedoheptulose 7-Phosphate in the cytosol. ATP:Sedoheptulose 7-Phosphate (EC 2.7.1.14), encoded by SHPK.
- NAD+ + Xylitol <=> H+ + NADH + L-Xylulose in the cytosol. Xylitol:NAD Oxidoreductase Pentose And Glucuronate Interconversions (EC 1.1.1.15), no gene assigned. PMID 13373783.
- NAD+ + D-Arabitol <=> H+ + NADH + L-Xylulose in the cytosol. L-Arabinitol 4-Dehydrogenase (EC 3.1.1.4), no gene assigned. PMID 16435225. D-Arabitol is a product of the enzyme D-arabinitol 4-dehydrogenase (EC 1.1.1.11) in the Pentose and glucuronate interconversion pathway.
- H+ + NADPH + Aldehydo-D-Xylose <=> NADP+ + Xylitol in the cytosol. Xylitol:NADP+ Oxidoreductase (EC 1.1.1.21), encoded by AKR1B1 or AKR1B10.
- NAD+ + D-Glucose 6-Phosphate <=> H+ + NADH + 6-Phospho-D-Glucono-1,5-Lactone in the endoplasmic reticulum. Glucose-6-Phosphate Dehydrogenase, Endoplasmic Reticulum (EC 1.1.1.47), encoded by H6PD. PMID 10349511, 12831846, 2156506.
- NADP+ + D-Glucose 6-Phosphate <=> H+ + NADPH + 6-Phospho-D-Glucono-1,5-Lactone in the endoplasmic reticulum. Glucose 6-Phosphate Dehydrogenase, Endoplasmic Reticulum (EC 1.1.1.47), encoded by H6PD or G6PD. PMID 10349511, 12831846, 2156506.
- H2O + 6-Phospho-D-Glucono-1,5-Lactone => H+ + 6-Phospho-D-Gluconate in the endoplasmic reticulum. 6-Phosphogluconolactonase, Endoplasmic Reticulum (EC 3.1.1.31), encoded by H6PD. PMID 10349511, 12831846, 2156506. SMP Net reaction same as described in Lehringer 334 NCD
- NADP+ + 6-Phospho-D-Gluconate => NADPH + CO2 + D-Ribulose 5-Phosphate in the endoplasmic reticulum. Phosphogluconate Dehydrogenase, Endoplasmic Reticulum (EC 1.1.1.44), encoded by PGD. PMID 2156506. SMP Note no proton generation by the the reaction NCD
- Alpha-D-Ribose 5-Phosphate <=> D-Ribulose 5-Phosphate in the endoplasmic reticulum. D-Ribose-5-Phosphate Ketol-Isomerase (EC 5.3.1.6), encoded by RPIA. PMID 14690456, 14988808, 15234337, 2843500.
- NAD+ + L-Gulonate <=> H+ + NADH + 3-Dehydro-L-Gulonate in the cytosol. L-Gulonate 3-Dehydrogenase (EC 1.1.1.45), no gene assigned. PMID 6821187.
- H+ + NADPH + D-Glucuronate <=> NADP+ + L-Gulonate in the endoplasmic reticulum. Gulonate Dehydrogenase, Endoplasmic Reticulum (EC 1.1.1.19), no gene assigned. PMID 9296457.
- ATP + D-Ribulose => H+ + ADP + D-Ribulose 5-Phosphate in the cytosol. D-Ribulokinase (EC 2.7.1.47), encoded by RBKS. PMID 15234337.
- Alpha-D-Ribose 5-Phosphate <=> D-Ribulose 5-Phosphate in the cytosol. Ribose-5-Phosphate Isomerase (EC 5.3.1.6), encoded by RPIA.
- H2O + Uridine-5'-Diphosphate-Glucuronate => 2 H+ + Uridine-5'-Monophosphate + D-Glucuronate 1-Phosphate in the cytosol. UDPglucuronate Uridine-Monophosphohydrolase, no gene assigned.
- H2O + D-Glucuronate 1-Phosphate => Orthophosphate + D-Glucuronate in the cytosol. Glucuronate 1-Phosphate Phosphatase, no gene assigned.
- H2O + Uridine-5'-Diphosphate-Glucuronate => H+ + Uridine Diphosphate + D-Glucuronate in the cytosol. UDPglucuronate Uridine-Diphosphohydrolase (EC 2.4.1.17, 3.2.1), no gene assigned. PMID 9296457.
- H+ + NADH + D-Ribose <=> NAD+ + D-Ribitol in the cytosol. Ribitol:NAD+ 2-Oxidoreductase Pentose And Glucuronate Interconversions (EC 1.1.1.21), no gene assigned. PMID 15234337.
- ATP + D-Gluconate <=> H+ + ADP + 6-Phospho-D-Gluconate in the cytosol. Diamine N-Acetyltransferase (EC 2.3.1.57), no gene assigned. PMID 10978316. IT - fixed proton
- 3 NADP+ + 3 6-Phospho-D-Gluconate => 3 NADPH + 3 CO2 + 3 D-Ribulose 5-Phosphate in the cytosol. Phosphogluconate Dehydrogenase (EC 1.1.1.44), encoded by PGD. PMID 4382012, 13575411. coefficient changed to 3
- NADP+ + 6-Phospho-D-Gluconate => NADPH + CO2 + D-Ribulose 5-Phosphate in the cytosol. Phosphogluconate Dehydrogenase (EC 1.1.1.44), encoded by PGD. PMID 8978909. SMP Note no proton generation by the the reaction
- 3 NADP+ + 3 D-Glucose 6-Phosphate => 3 H+ + 3 NADPH + 3 6-Phospho-D-Glucono-1,5-Lactone in the cytosol. Glucose 6-Phosphate Dehydrogenase, encoded by G6PD. PMID 4382012, 13575411. found in rats. HMP shunt reactions are cytosolic. Irreversible reaction, coefficient changed to 3
- 3 H2O + 3 6-Phospho-D-Glucono-1,5-Lactone => 3 H+ + 3 6-Phospho-D-Gluconate in the cytosol. 6-Phosphogluconolactonase (EC 3.1.1.31), encoded by PGLS. PMID 4382012, 13575411. coefficient changed to 3
- NADP+ + D-Glucose 6-Phosphate <=> H+ + NADPH + 6-Phospho-D-Glucono-1,5-Lactone in the cytosol. Glucose 6-Phosphate Dehydrogenase (EC 1.1.1.49), encoded by G6PD. JLR - a reversible reaction that is otherwise identical to ZWF
- H2O + 6-Phospho-D-Glucono-1,5-Lactone => H+ + 6-Phospho-D-Gluconate in the cytosol. 6-Phosphogluconolactonase (EC 3.1.1.31), encoded by PGLS. SMP Net reaction same as described in Lehringer 334
- H2O + Glycyl-Phenylalanine <=> Glycine + L-Phenylalanine in the cytosol. Hydrolysis of Glycylphenylalanine (EC 3.4.11.2, 3.4.13), no gene assigned. most probable reaction. added during gap filling.
- Alpha-D-Ribose 1-Phosphate <=> Alpha-D-Ribose 5-Phosphate in the cytosol. Phosphopentomutase (EC 5.4.2.7), encoded by PGM1 or PGM2.
- ATP + Alpha-D-Ribose 5-Phosphate <=> H+ + AMP + 5-Phospho-Alpha-D-Ribose 1-Diphosphate in the cytosol. Phosphoribosylpyrophosphate Synthetase (EC 2.7.6.1), encoded by PRPS1L1 or PRPS1 or PRPS1L1 or PRPS2.
- 2-Deoxy-D-Ribose 1-Phosphate <=> 2-Deoxy-D-Ribose 5-Phosphate in the cytosol. 2-Deoxy-D-Ribose 1-Phosphate 1, 5-Phosphomutase Ec:5.4.2.7, encoded by PGM2. PMID 3023765.
- 2-Deoxy-D-Ribose 5-Phosphate => Acetaldehyde + Glyceraldehyde 3-Phosphate in the cytosol. Deoxyribose-Phosphate Aldolase (EC 4.1.2.4), encoded by DERA.
- ATP + D-Ribose => H+ + ADP + Alpha-D-Ribose 5-Phosphate in the cytosol. Ribokinase (EC 2.7.1.15), encoded by RBKS.
- ATP + 2-Deoxy-D-Ribose => H+ + ADP + 2-Deoxy-D-Ribose 5-Phosphate in the cytosol. Deoxyribokinase (EC 2.7.1.15), encoded by RBKS. PMID 9693094.
- NADP+ + Aldehydo-D-Xylose => H+ + NADPH + D-Xylonolactone in the cytosol. D-Xylose:NADP+ 1-Oxidoreductase (EC 1.1.1.179), encoded by DHDH.
- ATP + Sedoheptulose <=> H+ + ADP + Sedoheptulose 1-Phosphate in the cytosol. ATP:Sedoheptulose 1-Phosphotransferase (EC 2.7.1.3), encoded by KHK.

Genes: AKR1A1, AKR7A2, AKR1B1, DERA, H6PD, G6PD, PGD, RBKS, XYLB, DCXR, RPIA, PGLS, RPE, PGM1, PGM2, PRPS1L1, PRPS1, PRPS2, TALDO1, TKT, TKTL2, TKTL1, AKR1B10, DHDH, SHPK, KHK